Lipoprotein biosynthesis (signal peptide cleavage) in Klebsiella variicola (strain 342) (Klebsiella pneumoniae)

Class: Protein modification

Member: Lipoprotein signal peptidase, gene lspA (KPK_4734), UniProt B5Y234, EC 3.4.23.36
  Release of signal peptides from bacterial membrane prolipoproteins. Hydrolyzes -Xaa-Yaa-Zaa-|-(S,diacylglyceryl)Cys-, in which Xaa is hydrophobic (preferably Leu), and Yaa (Ala or Ser) and Zaa (Gly or Ala) have small, neutral side chains.
  Location: Cell inner membrane; Multi-pass membrane protein
  Function: This protein specifically catalyzes the removal of signal peptides from prolipoproteins.
  Evidence for the pathway: by sequence model
